Organism: Escherichia coli (strain SE11)

Sub-pathway: CMP-3-deoxy-D-manno-octulosonate from 3-deoxy-D-manno-octulosonate and CTP
Step 1 of 1: 3-deoxy-manno-octulosonate cytidylyltransferase, gene kdsB (ECSE_0977), UniProt B6I8Z0, EC 2.7.7.38
  3-deoxy-alpha-D-manno-oct-2-ulosonate + CTP = CMP-3-deoxy-beta-D-manno-octulosonate + diphosphate [RHEA:23448]
  Location: Cytoplasm
  Evidence for the pathway: by sequence model

Pathway: CMP-3-deoxy-D-manno-octulosonate biosynthesis (nucleotide-sugar biosynthesis) in Escherichia coli (strain SE11).
